# rob regulon

Organism: Escherichia coli str. K-12 substr. MG1655
Source: Abasy Atlas

Activated targets (26):
- ybiS (b0819), L,D-transpeptidase YbiS: strong evidence
- marA (b1531), MarA DNA-binding transcriptional dual regulator: strong evidence
- marB (b1532), multiple antibiotic resistance protein: strong evidence
- acrZ (b0762), small membrane protein that interacts with the AcrAB-TolC multidrug efflux pump: weak evidence
- acnA (b1276), aconitate hydratase 1: strong evidence
- acrB (b0462), AcrAB-TolC multidrug efflux system - permease subunit: strong evidence
- acrA (b0463), AcrAB-TolC multidrug efflux system - membrane fusion protein: strong evidence
- marR (b1530), MarR transcriptional repressor: strong evidence
- tolC (b3035), TolC monomer: weak evidence
- aldA (b1415), AldA: weak evidence
- ygiC (b3038), predicted enzyme with ATPase activity: weak evidence
- chaC (b1218), predicted cation transport protein: strong evidence
- fumC (b1611), fumarase C monomer: strong evidence
- inaA (b2237), pH-inducible protein involved in stress response: strong evidence
- ygiB (b3037), conserved outer membrane protein: weak evidence
- aslB (b3800), predicted anaerobic sulfatase maturation enzyme: strong evidence
- b4439, ncRNA: strong evidence
- ybjC (b0850), predicted inner membrane protein: weak evidence
- sodA (b3908), SodA: strong evidence
- ybjN (b0853), predicted oxidoreductase: weak evidence
- mltF (b2558), membrane-bound lytic murein transglycosylase F: strong evidence
- nfsA (b0851), NADPH nitroreductase: weak evidence
- nfsB (b0578), NfsB monomer: strong evidence
- nfo (b2159), endonuclease IV: weak evidence
- zwf (b1852), glucose 6-phosphate-1-dehydrogenase: strong evidence
- rimK (b0852), ribosomal protein S6 modification protein: weak evidence

Repressed targets (6):
- rob (b4396), Rob DNA-binding transcriptional activator: strong evidence
- fadB (b3846), dodecenoyl-CoA δ-isomerase, enoyl-CoA hydratase, 3-hydroxybutyryl-CoA epimerase, 3-hydroxyacyl-CoA dehydrogenase: strong evidence
- fadA (b3845), 3-ketoacyl-CoA thiolase: strong evidence
- fadL (b2344), long-chain fatty acid outer membrane porin; bacteriophage T2 receptor: strong evidence
- elaB (b2266), conserved protein: strong evidence
- yiaG (b3555), predicted transcriptional regulator: strong evidence

Regulator gene: b4396, DNA-binding transcriptional dual regulator Rob
